Reaction: butyl acetate (MNXM16412) + H2O (WATER) = H(+) (MNXM1) + acetate (MNXM26) + butan-1-ol (MNXM3230)
Mass and charge balanced.
Compounds:
- butyl acetate (MNXM16412; chebi:31328), C6H12O2, charge 0, SMILES CCCCOC(C)=O
- H2O (WATER; mnx:WATER), H2O, charge 0, SMILES [H]O[H]
- H(+) (MNXM1; mnx:PROTON), H, charge 1, SMILES [H+]
- acetate (MNXM26; chebi:30089), C2H3O2, charge -1, SMILES CC(=O)[O-]
- butan-1-ol (MNXM3230; chebi:28885), C4H10O, charge 0, SMILES CCCCO

The same reaction in each source database:
- SABIO-RK: H2O + Butyl acetate = Acetate + Butanol

Names: carboxylesterase; arylesterase
EC numbers: 3.1.1.1 (carboxylesterase); 3.1.1.2 (arylesterase)
Source identifiers: SABIO-RK 10563
MetaNetX MNXR129833
